Chance1960_Glycolysis_Respiration (BioModels BIOMD0000000281)

Organism: Homo sapiens
Publication: PMID 13692276
Annotated as: KEGG hsa00010, Reactome REACT_1383.6, GO:0006119, GO:0006096

This model is described inthe article:
Metabolic control mechanisms. 5. A solution for the equations representing interaction between glycolysis and respiration in ascites tumor cells.
Britton Chance, David Garfinkel, Joseph Higgins and Benno Hess, J Biol Chem. 1960 35:2426-2439. PubmedID: 13692276
Abstract:
The other papers of this series present experimental evidence for possible relationships between the kinetics of oxygen, glucose, adenosine diphosphate, adenosine triphosphate, and phosphate and those of the cytochromes and pyridine nucleotides of the ascites tumor cell. From these general experiments we are able to formulate, under the law of mass action, a minimum hypothesis under which the four metabolic regulations previously described can be observed. In brief, the system can be represented by the known enzyme systems, a relatively higher ADP affinity in respiration than in glycolysis, the mitochondrial membrane, a segregation of ATP into two compartments, and an ATP-utilizing system that is responsive to small decreases of the intracellular ADP level. The chemical equations for the pathway from glucose to oxygen are solved by a digital computer method so that the responses of the chemical equations and of the living cell can be accurately compared.
For reasons already described, we greatly prefer a com- puter representation based upon a physical or chemical law representing the action of the system to a model simulating the operation of the chemical system but not based upon funda- mental laws for the reactions involved; such a representation would not adequately represent the kinetics of the system, as in an electric circuit network or in some types of hydraulic ana- logues.
The model gives solutions of the reaction kinetics for three types of metabolism: 0 - 64s, metabolism of endogenous substrate
64s - 119s, metabolism of added glucose, illustrating the activated and inhibited aspects of glucose metabolism
119s - 153s, relief of glucose and oxygen inhibition by the addition of an uncoupling agent

Compartments: cell (size 1) GO:0005623

Species
- (GLU) glucose: symbol GLU; initial 0; KEGG C00293; CHEBI:17234
- (ENZ) hexokinase: symbol ENZ; initial 1e-05; InterPro IPR001312; GO:0004396
- (ENG) hexokinase-glucose intermediate: symbol ENG; initial 0; CHEBI:17234; InterPro IPR001312
- (TP1) adenosine triphosphate in store 1 (cytoplasm): symbol TP1; initial 0.0005; CHEBI:15422; KEGG C00002
- (ADP) adenosine diphosphate: symbol ADP; initial 0.0001; CHEBI:16761; KEGG C00008
- (GLP) glucose 6-phosphate: symbol GLP; initial 0; CHEBI:4170; KEGG C00092
- (ETZ) phosphofructokinase: symbol ETZ; initial 1e-05; InterPro IPR022463; GO:0008662
- (ETG) phosphofructokinase intermediate: symbol ETG; initial 0; CHEBI:4170; InterPro IPR022463; GO:0008662
- (GPP) hexose diphosphate: symbol GPP; initial 0; KEGG C05378; CHEBI:28013
- (GAP) glyceraldehyde 3-phosphate: symbol GAP; initial 0; CHEBI:29052; KEGG C00118
- (DHA) dihydroxacetone phosphate: symbol DHA; initial 0; KEGG C00111; CHEBI:16108
- (DPN) extramitochondrial diphospyridine nucleotide: symbol DPN; initial 0.0001; CHEBI:15846; KEGG C00003
- (DPH) extramitochondrial reduced diphospyridine nucleotide: symbol DPH; initial 0.0001; CHEBI:16908; KEGG C00004
- (PID) inorganic phosphate: symbol PID; initial 0.004; CHEBI:18367; KEGG C00009
- (DGA) 1,3 diphosphoglycerate: symbol DGA; initial 0; KEGG C00236; CHEBI:16001
- (PGA) 3 phosphoglycerate: symbol PGA; initial 0; KEGG C00197; CHEBI:17794
- (PYR) pyruvate: symbol PYR; initial 0.001; KEGG C00022; CHEBI:32816
- (LAC) lactate: symbol LAC; initial 0.001; KEGG C00186; CHEBI:422
- (DIN) intramitochondrial diphospyridine nucleotide: symbol DIN; initial 3e-05; KEGG C00003; CHEBI:15846
- (DIH) intramitochondrial reduced diphospyridine nucleotide: symbol DIH; initial 3e-05; CHEBI:16908; KEGG C00004
- (XI) low energy intermediate in oxidative phosphorylation: symbol XI; initial 2e-05; GO:0045259; GO:0005746
- (XSI) high energy intermediate in oxidative phosphorylation: symbol XSI; initial 2e-05; GO:0045259; GO:0005746
- (OXY) oxygen: symbol OXY; initial 0.0005; KEGG C00007; CHEBI:15379
- (XSP) phosphorylated intermediate in oxidative phosphorylation: symbol XSP; initial 2e-05; GO:0005746; GO:0045259
- (TP2) adenosine triphosphate in store 2 (mitochondria): symbol TP2; initial 0.0005; KEGG C00002; CHEBI:15422
- (DBP) dibromophenol: symbol DBP; initial 0; CHEBI:33625
- (PUE) enzyme concerned in ATP utilization: symbol PUE; initial 2e-06; KEGG C00017; CHEBI:16541
- (PPP) enzyme intermediate concerned in ATP utilization: symbol PPP; initial 1e-06; CHEBI:15422; CHEBI:16541; GO:0016887
- (AGP) alpha-glycerophosphate: symbol AGP; initial 0; KEGG C00623; CHEBI:16221
- (MOD) glyceraldehyde 3-phoshphate dehydrogenase-DPN complex: symbol MOD; initial 5e-05; CHEBI:15846; InterPro IPR006424
- (MOB) acyl enzyme intermediate of glyceraldehyde 3-phoshphate dehydrogenase: symbol MOB; initial 0; CHEBI:29052; InterPro IPR006424; GO:0004365
- (MOX) glyceraldehyde 3-phoshphate dehydrogenase: symbol MOX; initial 0; UniProt P04406 GAPDH; UniProt Q2TSD0; InterPro IPR006424; GO:0004365

Reactions
1. reaction 1 (non-covalent binding): (GLU) glucose + (ENZ) hexokinase => (ENG) hexokinase-glucose intermediate
   rate = cell * 1e-06 * k * GLU * ENZ
   with k = 3e+09 per molar per second
   EC 2.7.1.1, KEGG R00299, GO:0004396
2. reaction 2 (phosphorylation): (ENG) hexokinase-glucose intermediate + (TP1) adenosine triphosphate in store 1 (cytoplasm) => (ADP) adenosine diphosphate + (GLP) glucose 6-phosphate + (ENZ) hexokinase
   rate = cell * 1e-06 * k * ENG * TP1
   with k = 1e+10 per molar per second
   GO:0004396, EC 2.7.1.1, KEGG R00299
3. reaction 3 (non-covalent binding): (GLP) glucose 6-phosphate + (ETZ) phosphofructokinase => (ETG) phosphofructokinase intermediate
   rate = cell * 1e-06 * k * GLP * ETZ
   with k = 4e+10 per molar per second
   EC 2.7.1.4, KEGG R04779, GO:0008865
4. reaction 4 (phosphorylation): (ETG) phosphofructokinase intermediate + (TP1) adenosine triphosphate in store 1 (cytoplasm) => (GPP) hexose diphosphate + (ETZ) phosphofructokinase + (ADP) adenosine diphosphate
   rate = cell * 1e-06 * k * ETG * TP1
   with k = 4e+10 per molar per second
   EC 2.7.1.4, KEGG R04779, GO:0008865
5. reaction 5: (GPP) hexose diphosphate => (GAP) glyceraldehyde 3-phosphate + (DHA) dihydroxacetone phosphate
   rate = cell * 1e-06 * k * GPP
   with k = 100000 per second
   GO:0004332, EC 4.1.2.13, KEGG R01068
6. reaction 6: (DHA) dihydroxacetone phosphate + (DPH) extramitochondrial reduced diphospyridine nucleotide => (AGP) alpha-glycerophosphate + (DPN) extramitochondrial diphospyridine nucleotide
   rate = cell * 1e-06 * k * DHA * DPH
   with k = 2e+09 per molar per second
   GO:0006127, KEGG R00842, EC 1.1.1.8, GO:0004367
7. reaction 7: (AGP) alpha-glycerophosphate + (DPN) extramitochondrial diphospyridine nucleotide => (DHA) dihydroxacetone phosphate + (DPH) extramitochondrial reduced diphospyridine nucleotide
   rate = cell * 1e-06 * k * AGP * DPN
   with k = 8e+07 per molar per second
   GO:0006127, GO:0004367, EC 1.1.1.8, KEGG R00842
8. reaction 8 (biochemical reaction): (GAP) glyceraldehyde 3-phosphate + (MOD) glyceraldehyde 3-phoshphate dehydrogenase-DPN complex => (MOB) acyl enzyme intermediate of glyceraldehyde 3-phoshphate dehydrogenase + (DPH) extramitochondrial reduced diphospyridine nucleotide
   rate = cell * 1e-06 * k * GAP * MOD
   with k = 6e+11 per molar per second
   EC 1.2.1.12, KEGG R01061, GO:0008943
9. reaction 9 (phosphorylation): (MOB) acyl enzyme intermediate of glyceraldehyde 3-phoshphate dehydrogenase + (PID) inorganic phosphate => (DGA) 1,3 diphosphoglycerate + (MOX) glyceraldehyde 3-phoshphate dehydrogenase
   rate = cell * 1e-06 * k * MOB * PID
   with k = 4e+08 per molar per second
   GO:0008943, EC 1.2.1.12, KEGG R01061
10. reaction 10 (non-covalent binding): (MOX) glyceraldehyde 3-phoshphate dehydrogenase + (DPN) extramitochondrial diphospyridine nucleotide => (MOD) glyceraldehyde 3-phoshphate dehydrogenase-DPN complex
   rate = cell * 1e-06 * k * MOX * DPN
   with k = 6e+09 per molar per second
   GO:0008943, EC 1.2.1.12, KEGG R01061
11. reaction 11 (phosphorylation): (DGA) 1,3 diphosphoglycerate + (ADP) adenosine diphosphate => (TP1) adenosine triphosphate in store 1 (cytoplasm) + (PGA) 3 phosphoglycerate
   rate = cell * 1e-06 * k * DGA * ADP
   with k = 1e+10 per molar per second
   EC 2.7.2.3, KEGG R01512
12. reaction 12 (phosphorylation): (PGA) 3 phosphoglycerate + (ADP) adenosine diphosphate => (TP1) adenosine triphosphate in store 1 (cytoplasm) + (PYR) pyruvate
   rate = cell * 1e-06 * k * PGA * ADP
   with k = 5e+09 per molar per second
   EC 4.2.1.11, EC 2.7.1.40, KEGG R00658, KEGG R00200, GO:0004634, GO:0004743
13. reaction 13: (PYR) pyruvate + (DPH) extramitochondrial reduced diphospyridine nucleotide => (LAC) lactate + (DPN) extramitochondrial diphospyridine nucleotide
   rate = cell * 1e-06 * k * PYR * DPH
   with k = 5e+08 per molar per second
   EC 1.1.1.27, KEGG R00703, GO:0004459
14. reaction 14: (LAC) lactate + (DPN) extramitochondrial diphospyridine nucleotide => (PYR) pyruvate + (DPH) extramitochondrial reduced diphospyridine nucleotide
   rate = cell * 1e-06 * k * LAC * DPN
   with k = 1e+07 per molar per second
   EC 1.1.1.27, KEGG R00703, GO:0004459
15. reaction 15: (PYR) pyruvate + 4 (DIN) intramitochondrial diphospyridine nucleotide => 4 (DIH) intramitochondrial reduced diphospyridine nucleotide
   rate = cell * 1e-06 * k * PYR * DIN
   with k = 2e+07 per molar per second
   GO:0042867, GO:0006099
16. reaction 16: (DIH) intramitochondrial reduced diphospyridine nucleotide + 3 (XI) low energy intermediate in oxidative phosphorylation + (OXY) oxygen => 3 (XSI) high energy intermediate in oxidative phosphorylation + (DIN) intramitochondrial diphospyridine nucleotide
   rate = cell * 1e-06 * k * DIH * XI * OXY
   with k = 7.5e+12 per molar squared per second
   GO:0019646
17. reaction 17 (phosphorylation): (XSI) high energy intermediate in oxidative phosphorylation + (PID) inorganic phosphate => (XSP) phosphorylated intermediate in oxidative phosphorylation
   rate = cell * 1e-06 * k * XSI * PID
   with k = 4e+08 per molar per second
   GO:0006119
18. reaction 18 (phosphorylation): (XSP) phosphorylated intermediate in oxidative phosphorylation + (ADP) adenosine diphosphate => (TP2) adenosine triphosphate in store 2 (mitochondria) + (XI) low energy intermediate in oxidative phosphorylation
   rate = cell * 1e-06 * k * XSP * ADP
   with k = 1.5e+10 per molar per second
   GO:0006119
19. reaction 19: (XSI) high energy intermediate in oxidative phosphorylation => (XI) low energy intermediate in oxidative phosphorylation
   modifier: (DBP) dibromophenol (raises the rate)
   rate = cell * 1e-06 * k * XSI * DBP
   with k = 1.2e+08 per molar per second
   GO:0022900
20. reaction 20 (transport): (TP2) adenosine triphosphate in store 2 (mitochondria) => (TP1) adenosine triphosphate in store 1 (cytoplasm)
   modifier: (DBP) dibromophenol (raises the rate)
   rate = cell * 1e-06 * k * TP2 * DBP
   with k = 4e+06 per molar per second
   GO:0015867
21. reaction 21 (non-covalent binding): (TP1) adenosine triphosphate in store 1 (cytoplasm) + (PUE) enzyme concerned in ATP utilization => (PPP) enzyme intermediate concerned in ATP utilization
   rate = cell * 1e-06 * k * TP1 * PUE
   with k = 3e+09 per molar per second
   GO:0005524
22. reaction 22 (dephosphorylation): (PPP) enzyme intermediate concerned in ATP utilization => (ADP) adenosine diphosphate + (PUE) enzyme concerned in ATP utilization + (PID) inorganic phosphate
   rate = cell * 1e-06 * k * PPP
   with k = 2e+06 per second
   GO:0006200

Rules and equations
- GLU_0 = GLU / 0.003
- ENZ_0 = ENZ / 1.02e-05
- ENG_0 = ENG / 1.02e-05
- TP1_0 = TP1 / 0.0015
- ADP_0 = ADP / 0.001
- GLP_0 = GLP / 0.001
- ETZ_0 = ETZ / 1e-05
- ETG_0 = ETG / 1e-05
- GPP_0 = GPP / 0.001
- GAP_0 = GAP / 0.0002
- DHA_0 = DHA / 0.0013
- DPN_0 = DPN / 0.00025
- DPH_0 = DPH / 0.0002
- PID_0 = PID / 0.005
- DGA_0 = DGA / 0.0002
- PGA_0 = PGA / 0.0002
- PYR_0 = PYR / 0.002
- LAC_0 = LAC / 0.0012
- DIN_0 = DIN / 7e-05
- DIH_0 = DIH / 7e-05
- XI_0 = XI / 6e-05
- XSI_0 = XSI / 6e-05
- OXY_0 = OXY / 0.0005
- XSP_0 = XSP / 6e-05
- TP2_0 = TP2 / 0.0015
- DBP_0 = DBP / 0.025
- PUE_0 = PUE / 3.06e-06
- PPP_0 = PPP / 3.06
- AGP_0 = AGP / 0.0013
- MOD_0 = MOD / 5e-05
- MOB_0 = MOB / 0.0001
- MOX_0 = MOX / 5e-05

Events
- addition of glucose: when time >= 64, set GLU = 0.003
- addition of uncoupling agent: when time >= 119, set DBP = 0.025